Pathway: tRNA-queuosine biosynthesis
Organism: Sphingopyxis alaskensis (strain DSM 13593 / LMG 18877 / RB2256) (Sphingomonas alaskensis)

Class: tRNA modification

Member: S-adenosylmethionine:tRNA ribosyltransferase-isomerase, gene queA (Sala_2191), UniProt Q1GR22, EC 2.4.99.17
  7-aminomethyl-7-carbaguanosine(34) in tRNA + S-adenosyl-L-methionine = epoxyqueuosine(34) in tRNA + adenine + L-methionine + 2 H(+) [RHEA:32155]
  Location: Cytoplasm
  Function: Transfers and isomerizes the ribose moiety from AdoMet to the 7-aminomethyl group of 7-deazaguanine (preQ1-tRNA) to give epoxyqueuosine (oQ-tRNA).
  Evidence for the pathway: by sequence model
Member: Queuine tRNA-ribosyltransferase, gene tgt (Sala_2187), UniProt Q1GR26, EC 2.4.2.29
  7-aminomethyl-7-carbaguanine + guanosine(34) in tRNA = 7-aminomethyl-7-carbaguanosine(34) in tRNA + guanine [RHEA:24104]
  Cofactors: Zn(2+)
  Function: Catalyzes the base-exchange of a guanine (G) residue with the queuine precursor 7-aminomethyl-7-deazaguanine (PreQ1) at position 34 (anticodon wobble position) in tRNAs with GU(N) anticodons (tRNA-Asp, -Asn, -His and -Tyr). Catalysis occurs through a double-displacement mechanism. The nucleophile active site attacks the C1' of nucleotide 34 to detach the guanine base from the RNA, forming a covalent enzyme-RNA intermediate. The proton acceptor active site deprotonates the incoming PreQ1, allowing a nucleophilic attack on the C1' of the ribose to form the product. After dissociation, two additional enzymatic reactions on the tRNA convert PreQ1 to queuine (Q), resulting in the hypermodified nucleoside queuosine (7-(((4,5-cis-dihydroxy-2-cyclopenten-1-yl)amino)methyl)-7-deazaguanosine).
  Evidence for the pathway: by sequence model
